Ligand: BIMU 8
Type: synthetic organic

Targets:
1. 5-HT4 receptor [Htr4] (agonist, full agonist; pKi 7.1-7.8; rat; PMID 9225293)
2. 5-HT4 receptor [Htr4] (agonist, full agonist; pKi 7.4; mouse; PMID 8946946)
3. 5-HT4 receptor [HTR4] (agonist, full agonist, selective; pKi 7.3; human; PMID 9351641)